Anidulafungin (USAN)
KEGG drug D03211
Also called: Eraxis (TN)

Properties:
  Formula: C58H73N7O17
  Exact mass: 1139.5063
  Mol weight: 1140.23

Efficacy:
  Antifungal, Cell wall biosynthesis inhibitor

Diseases:
  Esophageal candidiasis

Targets:
  beta-1,3-glucan synthase

Pathways of the targets:
  Starch and sucrose metabolism (ko00500)

Classification:
  Anatomical Therapeutic Chemical (ATC) classification > J ANTIINFECTIVES FOR SYSTEMIC USE > J02 ANTIMYCOTICS FOR SYSTEMIC USE > J02A ANTIMYCOTICS FOR SYSTEMIC USE > J02AX Other antimycotics for systemic use > J02AX06 Anidulafungin
  USP drug classification > Antifungals > Anidulafungin
  Antimicrobials > Antifungals > Cell membrane function inhibitor > Echinocandin
  Antimicrobials abbreviations > Antifungals > Cell membrane function inhibitor > Echinocandin
  New drug approvals in the USA [br08319.html] > New molecular entities and new therapeutic biological products
  New drug approvals in Europe [br08329.html] > European public assessment reports (EPAR) authorised medicine
  New drug approvals in the USA, Europe and Japan [br08328.html] > Approval dates by FDA, EMA and PMDA

Comment:
  Echinocandins
  Treatment of infections caused by Candida (all species), Aspergillus, and Pneumocystis
  ATC code: J02AX06
  Product: D03211<US>

Cross-references:
  CAS: 166663-25-8
  PubChem: 47205825
  LigandBox: D03211
